# VEGFB
Type: protein
Organism: Homo sapiens
Identifier: P49765
Protein name: Vascular endothelial growth factor B

Curated causal relations that act on it:
1. bevacizumab (antibody) down-regulates the activity of VEGFB by binding.
  Evidence (PMID 15961063; Homo sapiens, colorectal cancer cell): Clinical trials with VEGF inhibitors in a variety of malignancies are ongoing. Recently, a humanized anti-VEGF monoclonal antibody (bevacizumab; Avastin) has been approved by the FDA as a first-line treatment for metastatic colorectal cancer in combination with chemotherapy.
2. Aflibercept (chemical) down-regulates the activity of VEGFB by chemical inhibition.
  Evidence (PMID 22813448; Homo sapiens): Aflibercept, a fusion protein with binding domains from native VEGF receptors, binds VEGF-A, VEGF-B, and placental growth factors 1 and 2 with high affinity.This soluble decoy receptor is produced by fusing all-human DNA sequences of the second immunoglobulin (Ig) domain of human VEGF receptor (VEGFR) 1 to the third Ig domain of human VEGFR-2, which then is fused to the Fc region of human IgG-1.2 Aflibercept binds to all VEGF-A and VEGF-B isoforms, as well as the highly related placental growth factor.